MNXR165369: reaction in the MetaNetX namespace

Reaction: a 5-hydroxyuridine34 in tRNA + S-adenosyl-L-methionine = S-adenosyl-L-homocysteine + H(+) + a 5-methoxyuridine34 in tRNA
Mass and charge balanced.
Compounds:
- a 5-hydroxyuridine34 in tRNA (MNXM1101128; metacycM:5-HYDROXYU34-TRNA), C9H10N2O13P2*2, charge -2, SMILES [*]OP(=O)([O-])OC[C@H]1O[C@@H](N2C=C(O)C(=O)NC2=O)[C@H](O)[C@@H]1OP(=O)([O-])O[*]
- S-adenosyl-L-methionine (MNXM1363767; chebi:59789), C15H23N6O5S, charge 1, SMILES C[S+](CC[C@H]([NH3+])C(=O)[O-])C[C@H]1O[C@@H](N2C=NC3=C2N=CN=C3N)[C@H](O)[C@@H]1O
- S-adenosyl-L-homocysteine (MNXM1102167; chebi:57856), C14H20N6O5S, charge 0, SMILES NC1=NC=NC2=C1N=CN2[C@@H]1O[C@H](CSCC[C@H]([NH3+])C(=O)[O-])[C@@H](O)[C@H]1O
- H(+) (MNXM1; mnx:PROTON), H, charge 1, SMILES [H+]
- a 5-methoxyuridine34 in tRNA (MNXM743765; metacycM:5-methoxyU34-tRNA), C10H12N2O13P2*2, charge -2, SMILES [*]OP(=O)([O-])OC[C@H]1O[C@@H](N2C=C(OC)C(=O)NC2=O)[C@H](O)[C@@H]1OP(=O)([O-])O[*]

The same reaction in each source database:
- MetaCyc RXN8J2-148: a 5-hydroxyuridine34 in tRNA + S-adenosyl-L-methionine => a 5-methoxyuridine34 in tRNA + S-adenosyl-L-homocysteine + H+
